An enzyme

Reaction
  1-O-(2-acetamido-2-deoxy-alpha-D-glucopyranosyl)-1D-myo-inositol + H2O = 1-O-(2-amino-2-deoxy-alpha-D-glucopyranosyl)-1D-myo-inositol + acetate

Reactions in KEGG
  1-O-(2-Acetamido-2-deoxy-alpha-D-glucopyranosyl)-1D-myo-inositol + H2O <=> 1-O-(2-Amino-2-deoxy-alpha-D-glucopyranosyl)-1D-myo-inositol + Acetate (R09651)

Substrates
  1-O-(2-acetamido-2-deoxy-alpha-D-glucopyranosyl)-1D-myo-inositol; H2O

Products
  1-O-(2-amino-2-deoxy-alpha-D-glucopyranosyl)-1D-myo-inositol; acetate

Name of this enzyme: N-acetyl-1-D-myo-inositol-2-amino-2-deoxy-alpha-D-glucopyranoside deacetylase
EC 3.5.1.103
Class: Hydrolases > Acting on carbon-nitrogen bonds, other than peptide bonds > In linear amides
Systematic name: 1-(2-acetamido-2-deoxy-alpha-D-glucopyranosyl)-1D-myo-inositol acetylhydrolase
Also called: MshB

Comment
  This enzyme is considered the key enzyme and rate limiting step in the mycothiol biosynthesis pathway [1]. In addition to acetylase activity, the enzyme possesses weak activity of EC 3.5.1.115, mycothiol S-conjugate amidase, and shares sequence similarity with that enzyme [2]. The enzyme requires a divalent transition metal ion for activity, believed to be Zn2+ [3].

Orthologs
  N-acetyl-1-D-myo-inositol-2-amino-2-deoxy-alpha-D-glucopyranoside deacetylase (mshB, K15525)

History
  EC 3.5.1.103 created 2010

References
  Rawat M et al. Inactivation of mshB, a key gene in the mycothiol biosynthesis pathway in Mycobacterium smegmatis. Microbiology 149:1341-9 (2003) PMID:12724395
  Newton GL et al. N-Acetyl-1-D-myo-inosityl-2-amino-2-deoxy-alpha-D-glucopyranoside deacetylase (MshB) is a key enzyme in mycothiol biosynthesis. J Bacteriol 182:6958-63 (2000) PMID:11092856
  Maynes JT et al. The crystal structure of 1-D-myo-inosityl 2-acetamido-2-deoxy-alpha-D-glucopyranoside deacetylase (MshB) from Mycobacterium tuberculosis reveals a zinc hydrolase with a lactate dehydrogenase fold. J Biol Chem 278:47166-70 (2003) PMID:12958317
